Organism: Mus musculus
Source: miRTarBase
Content: experimentally tested microRNA to target interactions; genes are those of the organism named

Weak evidence from HITS-CLIP聽, PMID 24038734 (1):
Slc35e2

microRNA: hsa-miR-4318
